Candidate Homo sapiens genes, from OCR of the figure and alias matching: CD28, CD80, CD86, CD40, FAS
Candidate Mus musculus genes, from OCR of the figure and alias matching: Cd28, Cd80, Cd86, Cd40, Fas, Fasl

Caption: Strategies to generate tolDCs for clinical therapeutics. PBMCs or bone marrow-derived cells can be differentiated into tolDCs in the presence of pharmacologic agents and immunomodulatory cytokines. The generated tolDCs are either donor-derived (in the case of living-donor transplantation) or autologous (in the case of autoimmune diseases or transplantation) and can be further pulsed in vitro with specific antigens (peptides, donor cell lysates, apoptotic cells). tolDCs can regulate Teff responses by various mechanisms: 1. Fas/FasL pathway-mediated deletion; 2. Production of IDO which degrades the essential amino acid tryptophan through kynurenine pathway, causing starvation of Teff. The production of IDO is favored by reversed signaling via interaction between CD80/CD86 on DCs and CTLA-4 on regulatory T cell (Treg). 3. Surface expression of inhibitory molecules and secretion of regulatory mediators. Abbreviations: CTLA-4, cytotoxic T-lymphocyte antigen-4; IDO, indoleamine 2,3-dioxygenase; iTreg, induced regulatory T cell; PBMC, peripheral blood mononuclear cells; tolDC, tolerogenic dendritic cell; Teff, effector T cell; Tmem, memory T cell; Tnaive, naïve T cell; tTreg, thymic-derived regulatory T cell.
Paper: Update on Dendritic Cell-Induced Immunological and Clinical Tolerance. Carolina Obregon, et al. Front Immunol. 2017;8:1514. PMC5715373, F1
Pathway figure: Strategies to generate tolDCs for clinical therapeutics
